MNXR146377: Sedoheptulose-bisphosphatase

Reaction: D-sedoheptulose 1,7-bisphosphate + H2O = D-sedoheptulose 7-phosphate + phosphate
Mass and charge balanced.
EC numbers: 3.1.3.11 (fructose-bisphosphatase); 3.1.3.37 (sedoheptulose-bisphosphatase)

The same reaction in each source database:
- BiGG SBP (Sedoheptulose-bisphosphatase): Phosphate + Sedoheptulose 7-phosphate = H2O H2O + Sedoheptulose 1,7-bisphosphate
- BiGG SBP_1 (Sedoheptulose-bisphosphatase): Phosphate + Sedoheptulose 7-phosphate = H2O H2O + Sedoheptulose 1,7-bisphosphate
- KEGG R01845 (sedoheptulose 1,7-bisphosphate 1-phosphohydrolase): Sedoheptulose 1,7-bisphosphate + H2O <=> Sedoheptulose 7-phosphate + Orthophosphate
- MetaCyc SEDOHEPTULOSE-BISPHOSPHATASE-RXN: H2O + D-sedoheptulose 1,7-bisphosphate => D-sedoheptulose 7-phosphate + phosphate
- Rhea 17461: D-sedoheptulose 1,7-bisphosphate + H2O = D-sedoheptulose 7-phosphate + phosphate
- SABIO-RK 1923: H2O + Sedoheptulose 1,7-bisphosphate = Phosphate + Sedoheptulose 7-phosphate
- ModelSEED rxn01345 (Sedoheptulose 1,7-bisphosphate 1-phosphohydrolase; R01845; SBPase; Sedoheptulose-1,7-bisphosphatase; Sedoheptulose-bisphosphatase; sedoheptulose 1,7-bisphosphatase; sedoheptulose 1,7-diphospate phosphatase; sedoheptulose 1,7-diphosphatase; sedoheptulose bisphosphatase; sedoheptulose diphosphatase; sedoheptulose-1,7-bisphosphate 1-phosphohydrolase; sedoheptulose-bisphosphatase): H2O + Sedoheptulose 1,7-bisphosphate = Phosphate + Sedoheptulose7-phosphate
- ModelSEED rxn28982 (Sedoheptulose-bisphosphatase; SBPase; SEDOHEPTULOSE-BISPHOSPHATASE-RXN.d; Sedoheptulose 1,7-bisphosphate 1-phosphohydrolase; Sedoheptulose-1,7-bisphosphatase; sedoheptulose 1,7-bisphosphatase; sedoheptulose 1,7-diphospate phosphatase; sedoheptulose 1,7-diphosphatase; sedoheptulose bisphosphatase; sedoheptulose diphosphatase; sedoheptulose-1,7-bisphosphate 1-phosphohydrolase; sedoheptulose-bisphosphatase): H2O + Sedoheptulose 1,7-bisphosphate = Phosphate + Sedoheptulose7-phosphate
- ModelSEED rxn31076 (SEDOHEPTULOSE-BISPHOSPHATASE-RXN; SBPase; Sedoheptulose 1,7-bisphosphate 1-phosphohydrolase; Sedoheptulose-1,7-bisphosphatase; Sedoheptulose-bisphosphatase; reac_1305; sedoheptulose 1,7-bisphosphatase; sedoheptulose 1,7-diphospate phosphatase; sedoheptulose 1,7-diphosphatase; sedoheptulose bisphosphatase; sedoheptulose diphosphatase; sedoheptulose-1,7-bisphosphate 1-phosphohydrolase; sedoheptulose-bisphosphatase): H2O + Sedoheptulose 1,7-bisphosphate = Phosphate + Sedoheptulose7-phosphate
- ModelSEED rxn33873 (Sedoheptulose-bisphosphatase; JM_Cre_118; SBPase; Sedoheptulose 1,7-bisphosphate 1-phosphohydrolase; Sedoheptulose-1,7-bisphosphatase; sedoheptulose 1,7-bisphosphatase; sedoheptulose 1,7-diphospate phosphatase; sedoheptulose 1,7-diphosphatase; sedoheptulose bisphosphatase; sedoheptulose diphosphatase; sedoheptulose-1,7-bisphosphate 1-phosphohydrolase; sedoheptulose-bisphosphatase): H2O + Sedoheptulose 1,7-bisphosphate = Phosphate + Sedoheptulose7-phosphate
- VMH S17BPH: Water + Sedoheptulose 1,7-bisphosphate => hydrogenphosphate + Sedoheptulose 7-phosphate
